Lipoprotein biosynthesis (signal peptide cleavage) in Staphylococcus aureus (strain Mu3 / ATCC 700698)

Class: Protein modification

Member: Lipoprotein signal peptidase, gene lspA (SAHV_1186), UniProt A7X1E3, EC 3.4.23.36
  Release of signal peptides from bacterial membrane prolipoproteins. Hydrolyzes -Xaa-Yaa-Zaa-|-(S,diacylglyceryl)Cys-, in which Xaa is hydrophobic (preferably Leu), and Yaa (Ala or Ser) and Zaa (Gly or Ala) have small, neutral side chains.
  Location: Cell membrane; Multi-pass membrane protein
  Evidence for the pathway: by sequence model
